BAG2: pathway-derived functional interactions
Reactome functional interaction network. Organism: Homo sapiens.

BAG2 acts on [catalysis] HSPA1B.
BAG2 is inhibited by (-) [inhibition] ST13.